IL18BP: innate immunity interactions
Curated in InnateDB. Organism: Homo sapiens.

- Complex of 3 interactors (physical interaction; IL18BP dna). electrophoretic mobility supershift assay, liver cancer cell, PMID 12482935
- IL18BP interacts with CEBPB (physical association). unspecified method, PMID 12482935; electrophoretic mobility supershift assay, hepatocyte, hepatoma cell line, PMID 12482935
- IL18BP interacts with IL18 (physical association). comigration in sds page, PMID 11907126; protein cross-linking with a bifunctional reagent, PMID 12381835; surface plasmon resonance, PMID 11278524; surface plasmon resonance, PMID 10655506; protein cross-linking with a bifunctional reagent, PMID 10023777; protein cross-linking with a bifunctional reagent, PMID 10094485; unspecified method, PMID 18203261
- IL18BP interacts with IL37 (physical association). protein cross-linking with a bifunctional reagent, PMID 12381835
- IL18BP physically interacts with CEBPB (physical interaction; IL18BP dna). electrophoretic mobility supershift assay, liver cancer cell, PMID 12482935
- IRF1 interacts with IL18BP (physical association). unspecified method, PMID 12482935; electrophoretic mobility supershift assay, hepatocyte, hepatoma cell line, PMID 12482935
- IRF1 physically interacts with IL18BP (physical interaction; IL18BP dna). electrophoretic mobility supershift assay, liver cancer cell, PMID 12482935